Regulon: BkdR regulon
Species: Bacillus cereus ATCC 14579
Database: RegPrecise 3
Biological process: Branched-chain amino acid degradation
Regulator family: Fis
Regulator locus tag: BC4165
Regulog: BkdR - Bacillales
Regulator type: Transcription factor
Regulation mode: activator
Size: 8 genes in 2 operons
Method: comparative genomics reconstruction; positions are relative to the first gene's start codon

Regulated operons:
Operon ptb-bcd-buk-lpdV-bkdAA-bkdAB-bkdB
  Sites: TGCAAAAAATAGCA at -217 (score 4.9); TGCAATAAATTGCG at -203 (score 5.4); TGCAATTTATTGCA at -184 (score 5.8)
  ptb (BC4163): Phosphate butyryltransferase (EC 2.3.1.19)
  bcd (BC4162): Leucine dehydrogenase (EC 1.4.1.9)
  buk (BC4161): Butyrate kinase (EC 2.7.2.7)
  lpdV (BC4160): Branched-chain alpha-keto acid dehydrogenase E3 subunit (dihydrolipoamide dehydrogenase)
  bkdAA (BC4159): Branched-chain alpha-keto acid dehydrogenase E1 subunit (2-oxoisovalerate dehydrogenase alpha subunit)
  bkdAB (BC4158): Branched-chain alpha-keto acid dehydrogenase E1 subunit (2-oxoisovalerate dehydrogenase beta subunit)
  bkdB (BC4157): Branched-chain alpha-keto acid dehydrogenase E2 subunit (lipoamide acyltransferase)
Operon bkdR
  Site: TGAAAAAATTTGCA at -41 (score 4.7)
  bkdR (BC4165): Transcriptional regulator of isoleucine and valine utilization, Fis family
